Multi-Variant Pathway Association Analysis Reveals the Importance of Genetic Determinants of Estrogen Metabolism in Breast and Endometrial Cancer Susceptibility
Multi-Variant Pathway Association Analysis Reveals the Importance of Genetic Determinants of Estrogen Metabolism in Breast and Endometrial Cancer Susceptibility. Yen Ling Low, et al. PLoS Genet. 2010 Jul;6(7):e1001012. PMC2895650, F1

This diagram shows how the 35 metabolic genes analysed in this study are involved in different steps of the estrogen metabolism. It further shows how the genes are divided into the three groups involved in androgen synthesis, estrogen synthesis and estrogen removal for sub-pathway-based association analysis.

Possible Homo sapiens genes, matched automatically to the figure's text: STS, HSD11B1, COMT, NAT1, UGT2B4, NAT2, GSTP1
